Organism: Homo sapiens
Source: UniProt keyword, keyword

Members (202):
1. ABR, ACAP1, ACAP2, ACAP3, ADAP1, ADAP2, AGAP1, AGAP11, AGAP2, AGAP3, AGAP4, AGAP5, AGAP6, AGAP7P, AGAP9, ALS2CL, ANKRD27, ARAP1, ARAP2, ARAP3, ARFGAP1, ARFGAP2, ARFGAP3, ARHGAP1, ARHGAP10, ARHGAP11A, ARHGAP11B, ARHGAP12, ARHGAP15, ARHGAP17, ARHGAP18, ARHGAP19, ARHGAP20, ARHGAP21, ARHGAP22, ARHGAP23, ARHGAP24, ARHGAP25, ARHGAP26, ARHGAP27, ARHGAP28, ARHGAP29, ARHGAP30, ARHGAP31, ARHGAP32, ARHGAP33, ARHGAP35, ARHGAP36, ARHGAP39, ARHGAP4
2. ARHGAP40, ARHGAP42, ARHGAP44, ARHGAP45, ARHGAP5, ARHGAP6, ARHGAP8, ARHGAP9, ARHGDIA, ARHGDIB, ARHGDIG, ARHGEF1, ARHGEF11, ARHGEF12, ARHGEF15, ARHGEF19, ASAP1, ASAP2, BARGIN, BCR, CHM, CHML, CHN1, CHN2, DAB2IP, DEPDC1, DEPDC1B, DEPDC5, DLC1, EIF5, ELMOD1, ELMOD2, ELMOD3, EVI5L, FAM13A, FAM13B, FLCN, GAPVD1, GARNL3, GDI1, GDI2, GIT1, GIT2, GMIP, GRTP1, LRRK2, MYO9A, MYO9B, NF1, NPRL2
3. NPRL3, OPHN1, PIK3R1, PIK3R2, PLEKHG6, RAB3GAP1, RAB3GAP2, RABGAP1, RABGAP1L, RACGAP1, RALBP1, RALGAPA1, RALGAPA2, RALGAPB, RANBP1, RANGAP1, RAP1GAP, RAP1GAP2, RAPGEF2, RASA1, RASA2, RASA3, RASA4, RASA4B, RASAL1, RASAL2, RASAL3, RGS1, RGS10, RGS12, RGS14, RGS16, RGS17, RGS2, RGS6, RGS7, RGS8, RIN1, RIN2, RIN3, RINL, RP2, SGSM1, SGSM2, SH3BP1, SIPA1, SIPA1L1, SIPA1L2, SIPA1L3, SMAP1
4. SMAP2, SRGAP1, SRGAP2, SRGAP3, STARD13, STARD8, SYDE1, SYDE2, SYNGAP1, TAGAP, TBC1D1, TBC1D10A, TBC1D10B, TBC1D10C, TBC1D12, TBC1D13, TBC1D14, TBC1D15, TBC1D16, TBC1D17, TBC1D19, TBC1D2, TBC1D20, TBC1D21, TBC1D22A, TBC1D22B, TBC1D24, TBC1D25, TBC1D26, TBC1D2B, TBC1D3, TBC1D3B, TBC1D3C, TBC1D3D, TBC1D3E, TBC1D3F, TBC1D3G, TBC1D3H, TBC1D3I, TBC1D3K, TBC1D3L, TBC1D4, TBC1D5, TBC1D7, TBC1D8, TBC1D8B, TBC1D9, TBC1D9B, TBCD, TSC2
5. USP6NL, VPS9D1

Category: GTPase activation